Xylan degradation in Ruminococcus flavefaciens

Class: Glycan degradation

Member: Multidomain esterase, gene cesA, UniProt Q9RLB8, EC 3.1.1.72, 3.1.1.117
  Deacetylation of xylans and xylo-oligosaccharides. PMID:10846217
  a 4-O-methyl-alpha-D-glucuronosyl ester derivative + H2O => 4-O-methyl-alpha-D-glucuronate derivative + an alcohol + H(+) [RHEA:67452] PMID:26216754
  Location: Secreted
  Evidence for the pathway: curator inference (PMID:10846217)
Member: Bifunctional endo-1,4-beta-xylanase XylA, gene xynA, UniProt P29126, EC 3.2.1.8
  Endohydrolysis of (1->4)-beta-D-xylosidic linkages in xylans.
Member: Xylanase/beta-glucanase, gene xynD, UniProt Q53317, EC 3.2.1.8, 3.2.1.73
  Endohydrolysis of (1->4)-beta-D-xylosidic linkages in xylans.
  Hydrolysis of (1->4)-beta-D-glucosidic linkages in beta-D-glucans containing (1->3)- and (1->4)-bonds.
